Hadh: innate immunity interactions
Curated in InnateDB. Organism: Mus musculus.

- Complex of 291 interactors (physical association; G3bp1 rna, Mug1 rna, Sepsecs rna, Kif24 rna, Rtn3 rna, Tmem210 rna, Bpifb5 rna, Bcas1 rna, Mamld1 rna, 4933411K16Rik rna, Mfge8 rna, Tead3 rna, Cope rna, P4htm rna, Dnttip1 rna, Rab11fip2 rna, Dnajc10 rna, Src rna, Fbxo28 rna, Fstl4 rna, Mrpl15 rna, Zc3h10 rna, Mob3b rna, Mt4 rna, Bdkrb1 rna, Hmox1 rna, 6030452D12Rik rna, Ubr3 rna, Ikbke rna, Ctnna1 rna, Dcaf7 rna, Kndc1 rna, Camk1g rna, Dcaf5 rna, Hira rna, Ranbp2 rna, Kpnb1 rna, Mink1 rna, BC025446 rna, 1700019G17Rik rna, Ddx17 rna, Taar9 rna, Pgf rna, Mapk8ip2 rna, Rps2 rna, Slc25a4 rna, Chid1 rna, Slc25a1 rna, Pycrl rna, Tmprss3 rna, Gm6460 rna, Draxin rna, Tnxb rna, Fus rna, Rangap1 rna, Stk17b rna, Gtpbp6 rna, Fgfr4 rna, Miox rna, 2310061C15Rik rna, Tnrc6c rna, Nlrc5 rna, Epn1 rna, Dlst rna, Neu1 rna, Asb13 rna, Rere rna, Luc7l2 rna, Srsf1 rna, Ccnc rna, Ebf4 rna, Chd4 rna, Mknk2 rna, Hadh rna, Scarf2 rna, 2310036O22Rik rna, Acsf2 rna, Cxcr4 rna, Ddi2 rna, Mtch2 rna, Zfp692 rna, Ifngr2 rna, March6 rna, Rundc3a rna, Snhg3 rna, Kpna2 rna, Sox15 rna, BC005537 rna, Hdac10 rna, Pcsk7 rna, Npm3 rna, Pfkl rna, Gabarap rna, Serpina10 rna, Ddx51 rna, Sdk2 rna, Csnk1g2 rna, Pi4ka rna, Rnf115 rna, Sumo3 rna, Gnpat rna, Masp2 rna, Tbrg4 rna, Vamp2 rna, Sdf2l1 rna, Alg9 rna, Cth rna, Parvg rna, Tssk5 rna, Sh3rf1 rna, Zranb2 rna, Sec24c rna, Recql5 rna, Psmd6 rna, Parl rna, Rsl24d1 rna, Rnf5 rna, Mdn1 rna, Rab4b rna, Rexo1 rna, Thumpd3 rna, Atp13a2 rna, Pou2af1 rna, Timm23 rna, Chd3 rna, Tmbim6 rna, Ifrd2 rna, Srsf5 rna, Gnas rna, Smg5 rna, Hnrnpab rna, Mal rna, Pex19 rna, Srpr rna, Rnf4 rna, Olfr1163 rna, Traf2 rna, Bap1 rna, Aspa rna, Shisa5 rna, Acaca rna, Ddx50 rna, Olfr684 rna, Rbx1 rna, Coq6 rna, Dtnb rna, Eif4g1 rna, Morc2a rna, Opn5 rna, Anapc2 rna, Lrrc33 rna, Rabggtb rna, Pdia6 rna, Tcf3 rna, Glt8d1 rna, Wdr61 rna, Inhbb rna, Adnp2 rna, Ilf3 rna, Ubp1 rna, Ranbp3 rna, R3hdm1 rna, Mcm7 rna, Xrn2 rna, Hiat1 rna, Mcm4 rna, Pa2g4 rna, P2rx4 rna, Dand5 rna, Slc29a1 rna, Elovl1 rna, Ccna2 rna, Rbm38 rna, Dtymk rna, Appbp2 rna, ORF61 rna, Mef2d rna, Mkrn1 rna, Tkt rna, Ddx49 rna, Dgkz rna, Amy1 rna, Nat10 rna, Ankzf1 rna, Cabin1 rna, Ptp4a2 rna, Lactb2 rna, Pml rna, Imp3 rna, Polr2d rna, Bst2 rna, Emd rna, 2010204K13Rik rna, D4Wsu53e rna, Lrrc71 rna, Rcl1 rna, Arhgap23 rna, Ahcy rna, Bhlhe40 rna, Cyb5r1 rna, Bag3 rna, Ivns1abp rna, Lphn1 rna, Ak2 rna, Spcs3 rna, Tug1 rna, Nedd8 rna, B4galt1 rna, Pitpnm2 rna, 2410001C21Rik rna, Actc1 rna, Rasal1 rna, Rnf123 rna, TDPOZ1 rna, 1300001I01Rik rna, Xrcc6bp1 rna, Rer1 rna, Cyb5b rna, Pcnp rna, Stmn1 rna, Nup62 rna, Gna11 rna, Ncapd2 rna, Dpp7 rna, Vipas39 rna, Arfgap1 rna, Cd72 rna, Mll2 rna, Klhdc2 rna, Mll3 rna, Rmnd1 rna, 2810008D09Rik rna, Wdr77 rna, Slc35c2 rna, Tlk2 rna, Pdcd6 rna, Irf3 rna, Rgl2 rna, Rrnad1 rna, Clk1 rna, BC005624 rna, Zcchc17 rna, Fermt3 rna, Dync1li1 rna, Ing4 rna, Ace rna, Mettl22 rna, Tef rna, Dnaja3 rna, Pafah1b3 rna, Pdcd11 rna, Atp2a1 rna, Sall1 rna, Ctsa rna, Atg4d rna, Rbm6 rna, Slc25a12 rna, Psmb7 rna, Dctn2 rna, Ino80 rna, Chtop rna, Fbxl3 rna, Bmi1 rna, Csnk1d rna, Arl1 rna, Clcn4-2 rna, Tuba3a rna, Oxct1 rna, Trim25 rna, Tbc1d23 rna, Pnp rna, Mbtd1 rna, Trim11 rna, Akt3 rna, Kif1c rna, Prpsap1 rna, Smap2 rna, Larp1 rna, Olfr456 rna, Supt4h1 rna, Spata2 rna, Uhrf1bp1l rna, Sae1 rna). rna immunoprecipitation, B cell, spleen, PMID 23553835